MNXR145795: Naphthoate synthase

Reaction: 1,4-dihydroxy-2-naphthoate (MNXM552) + CoA (MNXM727276) = 2-succinylbenzoyl-CoA (MNXM726805)
Mass and charge balanced.
Compounds:
- 1,4-dihydroxy-2-naphthoate (MNXM552; chebi:11173), C11H7O4, charge -1, SMILES O=C([O-])C1=C(O)C2=C(C=CC=C2)C(O)=C1
- CoA (MNXM727276; chebi:57287), C21H32N7O16P3S, charge -4, SMILES CC(C)(COP(=O)([O-])OP(=O)([O-])OC[C@H]1O[C@@H](N2C=NC3=C2N=CN=C3N)[C@H](O)[C@@H]1OP(=O)([O-])[O-])[C@@H](O)C(=O)NCCC(=O)NCCS
- 2-succinylbenzoyl-CoA (MNXM726805; chebi:57364), C32H39N7O20P3S, charge -5, SMILES CC(C)(COP(=O)([O-])OP(=O)([O-])OC[C@H]1O[C@@H](N2C=NC3=C2N=CN=C3N)[C@H](O)[C@@H]1OP(=O)([O-])[O-])[C@@H](O)C(=O)NCCC(=O)NCCSC(=O)CCC(=O)C1=CC=CC=C1C(=O)[O-]
EC numbers: 4.1.3.36 (1,4-dihydroxy-2-naphthoyl-CoA synthase)

The same reaction in each source database:
- BiGG NPHS (Naphthoate synthase): Coenzyme A + 1,4-Dihydroxy-2-naphthoate = O-Succinylbenzoyl-CoA
- KEGG R04150 (O-succinylbenzoyl-CoA 1,4-dihydroxy-2-naphthoate-lyase): 2-Succinylbenzoyl-CoA <=> 1,4-Dihydroxy-2-naphthoate + CoA
- ModelSEED rxn02898 (O-Succinylbenzoyl-CoA 1,4-dihydroxy-2-naphthoate-lyase; R04150; naphthoate synthase; naphthoate synthase (reversible); naphthoatesynthase): Succinylbenzoyl-CoA = CoA + 1-4-Dihydroxy-2-naphthoate
- VMH NPHS: O-Succinylbenzoyl-CoA => Coenzyme A + 1,4-Dihydroxy-2-naphthoate
